MIR21 (microRNA 21)
Signalling relations curated in SPIKE. Organism: Homo sapiens.

Upstream: NFIB inhibits (-) MIR21 by transcription regulation [Fujita 2008, PMID 18384814]
Upstream: AP-1_I activates (+) MIR21 by transcription regulation [Fujita 2008, PMID 18384814]
Upstream: STAT3 activates (+) MIR21 by mrna stability [Iliopoulos 2010, PMID 20797623]
Upstream: KHSRP activates (+) MIR21 [Suzuki 2011, PMID 20876186] [Trabucchi 2009, PMID 19458619]
Upstream: Drosha (small) activates (+) MIR21. microRNA maturation [Davis 2008, PMID 18548003]
Downstream: MIR21 inhibits (-) BTG2. fluorescence intensity [Liu 2009, PMID 19546886] [Frankel 2008, PMID 17991735]
Downstream: MIR21 inhibits (-) LRRFIP1. fluorescence intensity [Li 2009, PMID 19559015]
Downstream: MIR21 inhibits (-) SPRY1 [Thum 2008, PMID 19043405]
Downstream: MIR21 inhibits (-) MARCKS. Luciferase activity assay [Li 2009, PMID 19302977]
Downstream: MIR21 inhibits (-) NFIB [Fujita 2008, PMID 18384814]
Downstream: MIR21 inhibits (-) SERPINB5. Western blot [Zhu 2008, PMID 18270520]
Downstream: MIR21 inhibits (-) SLC16A10. quantitative RT-PCR [Frankel 2008, PMID 17991735]
Downstream: MIR21 inhibits (-) SGK3. quantitative RT-PCR [Frankel 2008, PMID 17991735]
Downstream: MIR21 inhibits (-) RP2. quantitative RT-PCR [Frankel 2008, PMID 17991735]
Downstream: MIR21 inhibits (-) GLCCI1. quantitative RT-PCR [Frankel 2008, PMID 17991735]
Downstream: MIR21 inhibits (-) APAF1. quantitative RT-PCR [Frankel 2008, PMID 17991735]
Downstream: MIR21 inhibits (-) E2F1. quantitative RT-PCR [Pan 2010, PMID 19906824]
Downstream: MIR21 inhibits (-) TGFBR2. quantitative RT-PCR [Pan 2010, PMID 19906824]
Downstream: MIR21 inhibits (-) TPM1. Western blot [Zhu 2007, PMID 17363372]
Downstream: MIR21 inhibits (-) CFL2. Western blot [Frankel 2008, PMID 17991735]
Downstream: MIR21 inhibits (-) CDC25A. Luciferase activity assay [Wang 2009, PMID 19826040]
Downstream: MIR21 inhibits (-) PTEN [Pan 2010, PMID 19906824] [Meng 2007, PMID 17681183]
Downstream: MIR21 inhibits (-) SOX5. Luciferase activity assay [Chen 2008, PMID 19013014]
Downstream: MIR21 inhibits (-) RECK. Luciferase activity assay [Zhang 2008, PMID 18794849] [Gabriely 2008, PMID 18591254]
Downstream: MIR21 inhibits (-) MTAP. Luciferase activity assay [Chen 2008, PMID 19013014]
Downstream: MIR21 inhibits (-) MSH2 by mrna stability [Wan 2011, PMID 21741842] [Yu 2010, PMID 21047769]
Downstream: MIR21 inhibits (-) BMPR2. activity assay [Frankel 2008, PMID 17991735] [Qin 2009, PMID 19578724]
Downstream: MIR21 inhibits (-) IL6R. activity assay [Frankel 2008, PMID 17991735]
Downstream: MIR21 inhibits (-) SOCS5. activity assay [Frankel 2008, PMID 17991735]
Downstream: MIR21 inhibits (-) CDK6. activity assay [Frankel 2008, PMID 17991735]
Downstream: MIR21 inhibits (-) JAG1. Luciferase activity assay [Hashimi 2009, PMID 19398721]
Downstream: MIR21 inhibits (-) SPRY2 [Sayed 2008, PMID 18508928]
Downstream: MIR21 inhibits (-) PDCD4 [Chen 2008, PMID 19013014] [Zhu 2008, PMID 18270520] [Frankel 2008, PMID 17991735] [Asangani 2008, PMID 17968323] [Hiyoshi 2009, PMID 19276261] [Pan 2010, PMID 19906824] [Lu 2008, PMID 18372920]